1,2-dinitroglycerol + NADPH = 1-nitroglycerol + nitrite + NADP(+)
Rhea reaction RHEA:80143

Left side:
- 1,2-dinitroglycerol: CHEBI:18898; formula C3H6N2O7, charge 0; SMILES O=[N+]([O-])OCC(CO)O[N+](=O)[O-]
- NADPH [NADPH(4−)]: CHEBI:57783; formula C21H26N7O17P3, charge -4; SMILES NC(=O)C1=CN([C@@H]2O[C@H](COP(=O)([O-])OP(=O)([O-])OC[C@H]3O[C@@H](n4cnc5c(N)ncnc54)[C@H](OP(=O)([O-])[O-])[C@@H]3O)[C@@H](O)[C@H]2O)C=CC1
Right side:
- 1-nitroglycerol [1-mononitroglycerol]: CHEBI:19070; formula C3H7NO5, charge 0; SMILES O=[N+]([O-])OCC(O)CO
- nitrite: CHEBI:16301; formula NO2, charge -1; SMILES O=N[O-]
- NADP(+) [NADP(3−)]: CHEBI:58349; formula C21H25N7O17P3, charge -3; SMILES NC(=O)c1ccc[n+]([C@@H]2O[C@H](COP(=O)([O-])OP(=O)([O-])OC[C@H]3O[C@@H](n4cnc5c(N)ncnc54)[C@H](OP(=O)([O-])[O-])[C@@H]3O)[C@@H](O)[C@H]2O)c1
Reaction SMILES (left to right): O=[N+]([O-])OCC(CO)O[N+](=O)[O-].NC(=O)C1=CN([C@@H]2O[C@H](COP(=O)([O-])OP(=O)([O-])OC[C@H]3O[C@@H](N4C=NC5=C4N=CN=C5N)[C@H](OP(=O)([O-])[O-])[C@@H]3O)[C@@H](O)[C@H]2O)C=CC1>>O=[N+]([O-])OCC(O)CO.O=N[O-].NC(=O)C1=CC=C[N+]([C@@H]2O[C@H](COP(=O)([O-])OP(=O)([O-])OC[C@H]3O[C@@H](N4C=NC5=C4N=CN=C5N)[C@H](OP(=O)([O-])[O-])[C@@H]3O)[C@@H](O)[C@H]2O)=C1
Status: approved, chemically balanced.
Cross-references: MetaCyc R204-RXN

Literature: PMID:9371434
